Relations of Homo sapiens RNF113B in Comparative Toxicogenomics Database, through Pathway Commons
This database curates links between chemicals and genes. Its gene-to-gene pairs are inferred by rule, often only because both genes are linked to the same chemical, so the cited papers may not show a direct effect.

RNF113B is affected by CGP 52608 [PMID 28238834]; Resveratrol [PMID 23557933]; benzo[a]pyrene [PMID 27901495]; paraoxon [PMID 24413757]; sunitinib [PMID 31533062]; valproic acid [PMID 29154799].
RNF113B is in a complex with RORA.